Ciprofloxacin
Homo sapiens, Comparative Toxicogenomics Database, MeSH D002939

Ciprofloxacin results in increased expression of protein:
- ABCG2, ALDH1A1, CAV1, CD44, NANOG, POU5F1, PROM1 (PMID 26947806)
- BAX (PMID 10741713)
- MCL1 (PMID 32437906)

Ciprofloxacin results in decreased expression of protein:
- CCNB1, CCNE1, CDKN1A (PMID 10741713)
- SNAI1, SNAI2, SOX2 (PMID 26947806)
- IFNG, IL4 (PMID 16006447)
- MITF (PMID 32437906)

Ciprofloxacin results in increased phosphorylation of protein:
- AKT1, MAPK1, MAPK3 (PMID 26947806)

Ciprofloxacin results in increased activity of protein:
- CASP8, CASP9 (PMID 11875713)
- CASP3 (PMID 11832715)

Ciprofloxacin results in decreased activity of protein:
- CYP1A2, CYP3A4 (PMID 11145498)
- PON1 (PMID 16880604)

Ciprofloxacin affects the expression of mRNA:
- HLA-DRB1, HLA-E, HLA-G (PMID 25811541)

Ciprofloxacin results in increased expression of mRNA:
- MMP1, MMP3 (PMID 12428247)
- TGFB1 (PMID 19371339)

Ciprofloxacin results in decreased expression of mRNA:
- MMP13 (PMID 16148020)
- SLC2A1 (PMID 19022360)
- TMPRSS2 (PMID 32808185)

Ciprofloxacin binds to protein:
- KCNH2 (PMID 34058295)
- TOP2A (PMID 21413765)

Ciprofloxacin results in increased localization of protein:
- BAX (PMID 11832715)

Ciprofloxacin results in decreased phosphorylation of protein:
- CDK2 (PMID 10741713)

Ciprofloxacin results in decreased expression of:
- CDKN1A (PMID 12063570)

Ciprofloxacin results in decreased secretion of protein:
- CXCL8 (PMID 18191106)

Ciprofloxacin results in increased cleavage of protein:
- PARP1 (PMID 10741713)

Ciprofloxacin affects the localization of mRNA:
- SLC2A1 (PMID 19022360)

Interactions in context:
- [Ciprofloxacin results in increased expression of ABCC4 protein] which results in decreased uptake of Ciprofloxacin (PMID 22162766)
- Gemfibrozil inhibits the reaction [[Ciprofloxacin results in increased expression of ABCC4 protein] which results in decreased uptake of Ciprofloxacin] (PMID 22162766)
- BCL2 protein inhibits the reaction [Ciprofloxacin results in increased localization of BAX protein] (PMID 11832715)
- [Etoposide co-treated with Ciprofloxacin] results in decreased expression of BCL2 protein (PMID 12063570)
- Ciprofloxacin results in increased cleavage of and results in increased activity of CASP3 protein (PMID 10741713)
- Ciprofloxacin inhibits the reaction [[IL1B protein co-treated with TNF protein] results in increased activity of CEBPD mRNA] (PMID 11052920)
- Ciprofloxacin affects the reaction [[IL1B protein co-treated with TNF protein] results in increased expression of CXCL8 mRNA] (PMID 9267955)
- Ciprofloxacin inhibits the reaction [Camptothecin results in increased secretion of CXCL8 protein] (PMID 18191106)
- Ciprofloxacin promotes the reaction [[IL1B protein co-treated with TNF protein] results in increased expression of CXCL8 mRNA] (PMID 11052920)
- Ciprofloxacin inhibits the reaction [CYP1A2 protein affects the metabolism of tizanidine] (PMID 15592331)
- Ciprofloxacin inhibits the reaction [CYP1A2 protein results in decreased methylation of Caffeine] (PMID 11145498)
- [Ciprofloxacin results in decreased activity of CYP1A2 protein] which results in increased abundance of Clozapine (PMID 11151749)
- [Ciprofloxacin results in decreased activity of CYP1A2 protein] which results in increased abundance of norclozapine (PMID 11151749)
- G6PD protein mutant form results in increased susceptibility to Ciprofloxacin (PMID 20127091)
- Ciprofloxacin inhibits the reaction [[IL1A protein co-treated with TNF protein co-treated with IFNG protein] results in increased abundance of Nitric Oxide] (PMID 16968468)
- Wortmannin inhibits the reaction [Ciprofloxacin inhibits the reaction [[IL1A protein co-treated with TNF protein co-treated with IFNG protein] results in increased abundance of Nitric Oxide]] (PMID 16968468)
- Ciprofloxacin inhibits the reaction [Lipopolysaccharides results in increased secretion of IL10 protein] (PMID 16939481)
- Ciprofloxacin inhibits the reaction [[IL1B protein co-treated with TNF protein] results in increased expression of IL6 mRNA] (PMID 11052920, 9267955)
- Ciprofloxacin inhibits the reaction [IL1B protein results in increased expression of MMP13 mRNA] (PMID 16148020)
- Ciprofloxacin inhibits the reaction [IL1B protein results in increased secretion of MMP13 protein] (PMID 16148020)
- Ciprofloxacin promotes the reaction [IL1B protein results in increased expression of MMP1 mRNA] (PMID 12428247, 16148020)
- Ciprofloxacin promotes the reaction [IL1B protein results in increased expression of MMP3 mRNA] (PMID 12428247)
- Ciprofloxacin promotes the reaction [IL1B protein results in increased secretion of MMP1 protein] (PMID 16148020)
- Ciprofloxacin promotes the reaction [IL1B protein results in increased secretion of MMP3 protein] (PMID 12428247)
- NOD2 gene SNP results in decreased susceptibility to Ciprofloxacin (PMID 18371140)
- Ciprofloxacin inhibits the reaction [Lipopolysaccharides results in increased secretion of TNF protein] (PMID 16939481)
- [Ciprofloxacin co-treated with Camptothecin] results in decreased activity of TOP1 protein (PMID 18191106)
- [Ciprofloxacin binds to TOP2A protein] inhibits the reaction [Etoposide binds to TOP2A protein] (PMID 21413765)
- [Ciprofloxacin binds to TOP2A protein] inhibits the reaction [F14512 binds to TOP2A protein] (PMID 21413765)

Effects on cell and tissue processes:
- Ciprofloxacin results in increased apoptotic cell clearance, in Neutrophils (PMID 2936604)
- Ciprofloxacin results in decreased apoptotic process, in Colon, Cell Line, Tumor (PMID 11875713)
- Ciprofloxacin results in increased apoptotic process, in Urinary Bladder (PMID 11875713)
- Ciprofloxacin results in increased apoptotic process, in HT29 Cells (PMID 11875713)
- Ciprofloxacin results in increased apoptotic process, in Prostate, Cell Line, Tumor (PMID 12632069)
- Ciprofloxacin results in increased apoptotic process, in Jurkat Cells (PMID 20436225)
- Ciprofloxacin results in increased apoptotic process, in Skin, Cell Line, Tumor (PMID 32437906)
- Ciprofloxacin results in decreased cell cycle, in Prostate, Cell Line, Tumor (PMID 12632069)
- Ciprofloxacin results in decreased cell cycle, in Lymphocytes, Cells, Cultured (PMID 3606076)
- Ciprofloxacin results in decreased cell population proliferation, in Urinary Bladder (PMID 11875713)
- Ciprofloxacin results in decreased cell population proliferation, in HT29 Cells (PMID 11875713)
- Ciprofloxacin results in decreased cell population proliferation, in Colon, Cell Line, Tumor (PMID 11875713)
- Ciprofloxacin results in decreased cell population proliferation, in Prostate, Cell Line, Tumor (PMID 12632069)
- Ciprofloxacin results in decreased cell population proliferation, in Jurkat Cells (PMID 20436225)
- Ciprofloxacin results in decreased cell population proliferation, in Lymphocytes, Cells, Cultured (PMID 3606076)
- Ciprofloxacin results in decreased cell population proliferation, in Hematopoietic Stem Cells (PMID 1909622)
- Ciprofloxacin results in decreased cell population proliferation, in Skin, Cell Line, Tumor (PMID 32437906)
- Ciprofloxacin results in decreased cellular metabolic process, in Skin, Cell Line, Tumor (PMID 32437906)
- Ciprofloxacin results in increased cellular response to DNA damage stimulus, in Skin, Cell Line, Tumor (PMID 32437906)
- [Ciprofloxacin results in increased negative regulation of mitotic cell cycle] which results in increased G2/M transition of mitotic cell cycle, in Skin, Cell Line, Tumor (PMID 32437906)
- Ciprofloxacin affects glutathione metabolic process, in Skin, Cell Line, Tumor (PMID 32437906)
- [Ciprofloxacin affects glutathione metabolic process] which results in decreased abundance of Glutathione, in Skin, Cell Line, Tumor (PMID 32437906)
- Ciprofloxacin results in decreased mitotic cell cycle, in Jurkat Cells (PMID 20436225)
- Ciprofloxacin results in increased negative regulation of mitotic cell cycle, in Skin, Cell Line, Tumor (PMID 32437906)
- Ciprofloxacin results in decreased regulation of mitochondrial membrane potential, in HT29 Cells (PMID 11875713)
- Ciprofloxacin results in decreased regulation of mitochondrial membrane potential, in Colon, Cell Line, Tumor (PMID 11875713)
